EC 3.4.22.34: Legumain (BRENDA) (part 2 of 8)
Reaction: hydrolysis of proteins and small molecule substrates at -Asn-/-Xaa- bonds
IC50 in Homo sapiens: 0.000198 mM for [1-[(2S)-2-([2-(2-amino-2-oxoethyl)-2-[(2E)-4-ethoxy-4-oxobut-2-enoyl]hydrazinyl]carbonyl)pyrrolidin-1-yl]-2-methyl-1-oxopropan-2-yl]carbamic acid (pH 5.8, temperature not specified in the publication) [Lee 2011]; 0.000267 mM for (4-[[(2S)-2-([2-(2-amino-2-oxoethyl)-2-[(2E)-4-ethoxy-4-oxobut-2-enoyl]hydrazinyl]carbonyl)pyrrolidin-1-yl]carbonyl]benzyl)carbamic acid (pH 5.8, temperature not specified in the publication) [Lee 2011]; 0.000638 mM for 2-[[(2S)-2-([2-(2-amino-2-oxoethyl)-2-[(2E)-4-ethoxy-4-oxobut-2-enoyl]hydrazinyl]carbonyl)pyrrolidin-1-yl]carbonyl]piperidine-1-carboxylic acid (pH 5.8, temperature not specified in the publication) [Lee 2011]; 0.001 mM for (3-[[(2S)-2-([2-(2-amino-2-oxoethyl)-2-[(2E)-4-ethoxy-4-oxobut-2-enoyl]hydrazinyl]carbonyl)pyrrolidin-1-yl]carbonyl]phenyl)carbamic acid (pH 5.8, temperature not specified in the publication) [Lee 2011]; 0.001 mM for 3-[[(2S)-2-([2-(2-amino-2-oxoethyl)-2-[(2E)-4-ethoxy-4-oxobut-2-enoyl]hydrazinyl]carbonyl)pyrrolidin-1-yl]carbonyl]-3,4-dihydroisoquinoline-2(1H)-carboxylic acid (pH 5.8, temperature not specified in the publication) [Lee 2011]; 0.001 mM for [(2S)-1-[(2S)-2-([2-(2-amino-2-oxoethyl)-2-[(2E)-4-ethoxy-4-oxobut-2-enoyl]hydrazinyl]carbonyl)pyrrolidin-1-yl]-3-[4-hydroxy-3-[hydroxy(oxo)ammonio]phenyl]-1-oxopropan-2-yl]carbamate (pH 5.8, temperature not specified in the publication) [Lee 2011]; 0.000005 mM for N-[(1S)-3-amino-1-cyano-3-oxopropyl]-1-[4'-(propan-2-yl)[1,1'-biphenyl]-4-sulfonyl]-L-prolinamide (pH and temperature not specified in the publication) [Ness 2015]; 0.000006 mM for N-[(1S)-3-amino-1-cyano-3-oxopropyl]-1-(2',4'-dichloro[1,1'-biphenyl]-4-sulfonyl)-L-prolinamide (pH and temperature not specified in the publication) [Ness 2015]; 0.000006 mM for N-[(1S)-3-amino-1-cyano-3-oxopropyl]-1-(4'-methoxy[1,1'-biphenyl]-4-sulfonyl)-L-prolinamide (pH and temperature not specified in the publication) [Ness 2015]; 0.000012 mM for N-[(1S)-3-amino-1-cyano-3-oxopropyl]-1-([1,1'-biphenyl]-4-sulfonyl)-L-prolinamide (pH and temperature not specified in the publication) [Ness 2015]; 0.000023 mM for N-[(1S)-3-amino-1-cyano-3-oxopropyl]-1-(3',4'-difluoro[1,1'-biphenyl]-4-sulfonyl)-L-prolinamide (pH and temperature not specified in the publication) [Ness 2015]; 0.000032 mM for N-[(1S)-3-amino-1-cyano-3-oxopropyl]-1-(4'-methyl[1,1'-biphenyl]-4-sulfonyl)-L-prolinamide (pH and temperature not specified in the publication) [Ness 2015]; 0.000033 mM for N-[(1S)-3-amino-1-cyano-3-oxopropyl]-1-(3'-fluoro[1,1'-biphenyl]-4-sulfonyl)-L-prolinamide (pH and temperature not specified in the publication) [Ness 2015]
IC50 in Homo sapiens: 0.000033 mM for N-[(1S)-3-amino-1-cyano-3-oxopropyl]-1-(4'-cyano[1,1'-biphenyl]-4-sulfonyl)-L-prolinamide (pH and temperature not specified in the publication) [Ness 2015]; 0.000035 mM for N-[(1S)-3-amino-1-cyano-3-oxopropyl]-1-(2'-chloro[1,1'-biphenyl]-4-sulfonyl)-L-prolinamide (pH and temperature not specified in the publication) [Ness 2015]; 0.000045 mM for N-[(1S)-3-amino-1-cyano-3-oxopropyl]-1-(4'-chloro[1,1'-biphenyl]-4-sulfonyl)-L-prolinamide (pH and temperature not specified in the publication) [Ness 2015]; 0.000047 mM for N-[(1S)-3-amino-1-cyano-3-oxopropyl]-1-(3'-fluoro[1,1'-biphenyl]-4-sulfonyl)-L-prolinamide (pH and temperature not specified in the publication) [Ness 2015]; 0.000049 mM for N-[(1S)-3-amino-1-cyano-3-oxopropyl]-1-[4-(2H-1,3-benzodioxol-5-yl)benzene-1-sulfonyl]-L-prolinamide (pH and temperature not specified in the publication) [Ness 2015]; 0.000067 mM for N-[(1S)-3-amino-1-cyano-3-oxopropyl]-1-(4'-chloro[1,1'-biphenyl]-4-sulfonyl)-L-prolinamide (pH and temperature not specified in the publication) [Ness 2015]; 0.000071 mM for N-[(1S)-3-amino-1-cyano-3-oxopropyl]-1-(4'-ethyl[1,1'-biphenyl]-4-sulfonyl)-L-prolinamide (pH and temperature not specified in the publication) [Ness 2015]; 0.000071 mM for N-[(1S)-3-amino-1-cyano-3-oxopropyl]-1-(4'-tert-butyl[1,1'-biphenyl]-4-sulfonyl)-L-prolinamide (pH and temperature not specified in the publication) [Ness 2015]; 0.000073 mM for N-[(1S)-3-amino-1-cyano-3-oxopropyl]-1-(4-chlorobenzene-1-sulfonyl)-L-prolinamide (pH and temperature not specified in the publication) [Ness 2015]; 0.000073 mM for N-[(1S)-3-amino-1-cyano-3-oxopropyl]-1-[4'-[(propan-2-yl)oxy][1,1'-biphenyl]-4-sulfonyl]-L-prolinamide (pH and temperature not specified in the publication) [Ness 2015]; 0.000093 mM for N-[(1S)-3-amino-1-cyano-3-oxopropyl]-1-[2'-(trifluoromethyl)[1,1'-biphenyl]-4-sulfonyl]-L-prolinamide (pH and temperature not specified in the publication) [Ness 2015]; 0.000121 mM for N-[(1S)-3-amino-1-cyano-3-oxopropyl]-1-[4'-(trifluoromethyl)[1,1'-biphenyl]-4-sulfonyl]-L-prolinamide (pH and temperature not specified in the publication) [Ness 2015]; 0.000169 mM for N-[(1S)-3-amino-1-cyano-3-oxopropyl]-1-(3',4'-dichloro[1,1'-biphenyl]-4-sulfonyl)-L-prolinamide (pH and temperature not specified in the publication) [Ness 2015]; 0.000269 mM for N-[(1S)-3-amino-1-cyano-3-oxopropyl]-1-(4-fluorobenzene-1-sulfonyl)-L-prolinamide (pH and temperature not specified in the publication) [Ness 2015]; 0.000282 mM for N-[(1S)-3-amino-1-cyano-3-oxopropyl]-1-(4-bromobenzene-1-sulfonyl)-L-prolinamide (pH and temperature not specified in the publication) [Ness 2015]
IC50 in Homo sapiens: 0.000332 mM for N-[(1S)-3-amino-1-cyano-3-oxopropyl]-1-[4-(trifluoromethyl)benzene-1-sulfonyl]-L-prolinamide (pH and temperature not specified in the publication) [Ness 2015]; 0.000593 mM for N-[(1S)-3-amino-1-cyano-3-oxopropyl]-1-(2,4-dichlorobenzene-1-sulfonyl)-L-prolinamide (pH and temperature not specified in the publication) [Ness 2015]; 0.000969 mM for N-[(1S)-3-amino-1-cyano-3-oxopropyl]-1-[4'-[(propan-2-yl)oxy][1,1'-biphenyl]-4-sulfonyl]-L-prolinamide (pH and temperature not specified in the publication) [Ness 2015]; 0.000128 mM for N-[(1S)-3-amino-1-cyano-3-oxopropyl]-N2-[(3'-fluoro[1,1'-biphenyl]-4-yl)methyl]-N2-(methanesulfonyl)-L-alaninamide (pH 7.4, 37°C) [Ness 2016]; 0.000252 mM for N-[(1S)-3-amino-1-cyano-3-oxopropyl]-N2-[(3',4'-difluoro[1,1'-biphenyl]-4-yl)methyl]-N2-(methanesulfonyl)-L-alaninamide (pH 7.4, 37°C) [Ness 2016]; 0.000323 mM for N-[(1S)-3-amino-1-cyano-3-oxopropyl]-N2-[(4'-fluoro[1,1'-biphenyl]-4-yl)methyl]-N2-(methanesulfonyl)-L-alaninamide (pH 7.4, 37°C) [Ness 2016]; 0.000356 mM for N-[(1S)-3-amino-1-cyano-3-oxopropyl]-N2-[(2'-fluoro[1,1'-biphenyl]-4-yl)methyl]-N2-(methanesulfonyl)-L-alaninamide (pH 7.4, 37°C) [Ness 2016]; 0.000378 mM for N-[(1S)-3-amino-1-cyano-3-oxopropyl]-N2-(methanesulfonyl)-N2-[(3'-methoxy[1,1'-biphenyl]-4-yl)methyl]-L-alaninamide (pH 7.4, 37°C) [Ness 2016]; 0.000425 mM for N-[(1S)-3-amino-1-cyano-3-oxopropyl]-N2-[(3'-chloro[1,1'-biphenyl]-4-yl)methyl]-N2-(methanesulfonyl)alaninamide (pH 7.4, 37°C) [Ness 2016]; 0.000586 mM for N-[(1S)-3-amino-1-cyano-3-oxopropyl]-N2-[(3'-ethoxy[1,1'-biphenyl]-4-yl)methyl]-N2-(methanesulfonyl)-L-alaninamide (pH 7.4, 37°C) [Ness 2016]; 0.000601 mM for N-[(1S)-3-amino-1-cyano-3-oxopropyl]-N2-(methanesulfonyl)-N2-[[3'-(trifluoromethyl)[1,1'-biphenyl]-4-yl]methyl]-L-alaninamide (pH 7.4, 37°C) [Ness 2016]; 0.000882 mM for N-[(1S)-3-amino-1-cyano-3-oxopropyl]-N2-(methanesulfonyl)-N2-[(3'-propoxy[1,1'-biphenyl]-4-yl)methyl]-L-alaninamide (pH 7.4, 37°C) [Ness 2016]; 0.001035 mM for N-[(1S)-3-amino-1-cyano-3-oxopropyl]-N2-[(4'-fluoro[1,1'-biphenyl]-4-yl)methyl]-N2-(methanesulfonyl)-L-alaninamide (pH 7.4, 37°C) [Ness 2016]; 0.001086 mM for N-[(1S)-3-amino-1-cyano-3-oxopropyl]-N2-[(2',3'-difluoro[1,1'-biphenyl]-4-yl)methyl]-N2-(ethanesulfonyl)-L-alaninamide (pH 7.4, 37°C) [Ness 2016]; 0.001359 mM for N-[(1S)-3-amino-1-cyano-3-oxopropyl]-N2-[(3',5'-difluoro[1,1'-biphenyl]-4-yl)methyl]-N2-(methanesulfonyl)-D-alaninamide (pH 7.4, 37°C) [Ness 2016]; 0.001459 mM for N-[(1S)-3-amino-1-cyano-3-oxopropyl]-N2-[(2',3'-difluoro[1,1'-biphenyl]-4-yl)methyl]-N2-(methanesulfonyl)-D-alaninamide (pH 7.4, 37°C) [Ness 2016]
IC50 in Homo sapiens: 0.001818 mM for N-[(1S)-3-amino-1-cyano-3-oxopropyl]-N2-[(2',3'-difluoro[1,1'-biphenyl]-4-yl)methyl]-N2-(2-methylpropane-1-sulfonyl)-L-alaninamide (pH 7.4, 37°C) [Ness 2016]; 0.002259 mM for N-[(1S)-3-amino-1-cyano-3-oxopropyl]-N2-[(3'-fluoro[1,1'-biphenyl]-4-yl)methyl]-N2-(methanesulfonyl)-D-alaninamide (pH 7.4, 37°C) [Ness 2016]; 0.002272 mM for N-[(1S)-3-amino-1-cyano-3-oxopropyl]-N2-[(3'-fluoro[1,1'-biphenyl]-4-yl)methyl]-N2-(2-methylpropane-1-sulfonyl)-L-alaninamide (pH 7.4, 37°C) [Ness 2016]; 0.003889 mM for N-[(1S)-3-amino-1-cyano-3-oxopropyl]-N2-(ethanesulfonyl)-N2-[(3'-fluoro[1,1'-biphenyl]-4-yl)methyl]-L-alaninamide (pH 7.4, 37°C) [Ness 2016]; 0.004384 mM for N-[(1S)-3-amino-1-cyano-3-oxopropyl]-N2-[(3'-fluoro[1,1'-biphenyl]-4-yl)methyl]-N2-(methanesulfonyl)-L-norvalinamide (pH 7.4, 37°C) [Ness 2016]; 0.00505 mM for N-[(1S)-3-amino-1-cyano-3-oxopropyl]-N2-(methanesulfonyl)-N2-[(3'-propoxy[1,1'-biphenyl]-4-yl)methyl]-D-alaninamide (pH 7.4, 37°C) [Ness 2016]; 0.005854 mM for (2S)-N-[(1S)-3-amino-1-cyano-3-oxopropyl]-2-[[(2',3'-difluoro[1,1'-biphenyl]-4-yl)methyl](methanesulfonyl)amino]butanamide (pH 7.4, 37°C) [Ness 2016]; 0.005854 mM for N-[(1S)-3-amino-1-cyano-3-oxopropyl]-N2-(methanesulfonyl)-N2-[(3'-methoxy[1,1'-biphenyl]-4-yl)methyl]-D-alaninamide (pH 7.4, 37°C) [Ness 2016]; 0.006296 mM for N-[(1S)-3-amino-1-cyano-3-oxopropyl]-N2-[(3',4'-difluoro[1,1'-biphenyl]-4-yl)methyl]-N2-(methanesulfonyl)-D-alaninamide (pH 7.4, 37°C) [Ness 2016]; 0.006745 mM for N-[(1S)-3-amino-1-cyano-3-oxopropyl]-N2-[(2',3'-difluoro[1,1'-biphenyl]-4-yl)methyl]-N2-(propane-1-sulfonyl)-L-alaninamide (pH 7.4, 37°C) [Ness 2016]; 0.007749 mM for N-[(1S)-3-amino-1-cyano-3-oxopropyl]-N2-[(2',3'-difluoro[1,1'-biphenyl]-4-yl)methyl]-N2-(methanesulfonyl)-L-norvalinamide (pH 7.4, 37°C) [Ness 2016]; 0.009249 mM for N-[(1S)-3-amino-1-cyano-3-oxopropyl]-N2-[(3',5'-difluoro[1,1'-biphenyl]-4-yl)methyl]-N2-(methanesulfonyl)-D-alaninamide (pH 7.4, 37°C) [Ness 2016]
KM in Homo sapiens: 0.08 mM for benzyloxycarbonyl-Ala-Ala-Asn-4-methylcoumarin-7-amide (pH 5.5, 25°C) [Mathieu 2002]; 0.122 mM for acetyl-Pro-Thr-Asn-4-methylcoumarin-7-amide (pH 5.5, 25°C) [Mathieu 2002]; 0.128 mM for acetyl-Thr-Ala-Asn-4-methylcoumarin-7-amide (pH 5.5, 25°C) [Mathieu 2002]
Specific activity in Homo sapiens: ability of carboxy-terminal extensions and mutants of phytocystatin to inhibit in vitro human legumain shown, inhibitory activity measured by the inhibition of legumain proteinase activity, assay described [Martinez 2007]; expression in atherosclerotic tissues determined by RT-PCR, in situ hybridization and immunohistochemical analysis, role of legumain in the pathophysiology of atherosclerosis analyzed [Clerin 2008]; expression in atherosclerotic tissues determined by RT-PCR, in situ hybridization and immunohistochemical analysis, role of legumain in the pathophysiology of atherosclerosis analyzed, human monocyte legumain activity assay described, migration/proliferation and invasion assay described [Clerin 2008]; role of legumain in the pathophysiology of atherosclerosis analyzed, human monocyte legumain activity assay described, migration/proliferation and invasion assay described [Clerin 2008]; positional scanning combinatorial library of peptide acyloxymethyl ketones (AOMKs) to probe subsite specificity of legumain, design of fluorescent activity-based probes indicating high selectivity and cell-permeability for monitoring legumain activity in complex proteome structures, selectivity of optimized legumain probes in intact cells shown, structure of developed probes indicated [Sexton 2007]; HEK-293 serum-starved cells show a slight 1.2fold increase in enzymatic activity toward carbobenzyloxy-Ala-Ala-Asn-amido-4-methyl coumarin compared to that of nonstarved 293 HEK cells, while PC-3 serum-starved or nonstarved cells shows no significant difference in enzymatic activity [Stern 2009]; HEK-293-overexpressing legumain cells cleave 100% of the prodrug carbobenzyloxy-Ala-Ala-Asn-ethylenediamine-etoposide, whereas HEK-293 cells, which express low levels of legumain, cleave only 33% of it [Stern 2009]
Function in Homo sapiens: malfunction (knockdown of LGMN by siRNA decreases proliferation of SKHep1 cells by 50% as measured both by BrdU uptake and mitotic index, although an inhibitor of LGMN activity does not affect BrdU incorporation. A significant reduction in the fraction of cells in G2/M phase is seen. This is associated with increases in the expression of cyclins A and E) [Andrade 2011]; physiological function (nuclear Ca2+ signals regulate cell proliferation in part through the modulation ofLGMN expression) [Andrade 2011]; physiological function (important roles in immunity, cancer, and neurodegenerative diseases) [Elsaesser 2017]; physiological function (legumain promotes cell migration and its overexpression is associated with enhanced tissue invasion and metastasis. It promotes tumorigenesis and correlates with poor prognosis in different cancer types) [Dall 2016]; physiological function (potential role of legumain in differential substrate recognition during endolysosomal maturation) [Vidmar 2017]
Expression in Homo sapiens: down-regulated (when Ca2+ is buffered in the nucleus of SKHep1 cells, LGMN mRNA is decreased by 97%, in part by a transcriptional mechanism, and decreased expression at the protein level is observed by immunoblot and immunofluorescence) [Andrade 2011]; up-regulated (LGMN expression is increased in hepatocellular carcinoma cells relative to normal hepatocytes in the same specimens) [Andrade 2011]; down-regulated (secretion of pro-legumain is inhibited by treatment with brefeldin A) [Smith 2012]; up-regulated (bafilomycin A1 enhances the secretion of the the enzyme, which is also is up-regulated in tumour and tumour-associated cells) [Smith 2012]; down-regulated (legumain mRNA is down-regulated in monocytes isolated from patients treated with atorvastatin) [Solberg 2015]; up-regulated (legumain expression is increased during monocyte-to-macrophage differentiation) [Solberg 2015]
Localisation in Homo sapiens: lysosome [Chen 2001, Loak 2003, Wolk 2005, Chen 2004a, Vigneswaran 2006, Stern 2009, Smith 2012, Solberg 2015, Vidmar 2017, Zhao 2018]; endosome [Loak 2003, Smith 2012]
Source tissue in Homo sapiens: no activity in native HEK 293 cell [Chen 2001]; B-lymphocyte (EBV-infected) [Loak 2003]; no activity in blood leukocytes [Chen 1997]; placenta (low activity) [Chen 1997]; bone marrow (plasma) [Choi 1999]; tissue distribution, low expression level in all tissues tested, no expression in MG63 osteosarcoma cells [Choi 1999]; osteoblast [Choi 1999]; colorectal cancer cell (high enzyme expression level) [Murthy 2005]; lymph node cancer cell [Murthy 2005]; expression of enzyme in healthy and in cancer cells, the expression is increased in cancer cells, overview [Murthy 2005]; mucinous adenocarcinoma cell [Murthy 2005]; mucosa [Murthy 2005]; monocyte (from peripheral blood, normal and endotoxin-tolerant cells) [Wolk 2005]; MDA-686Ln cell (metastatic oral cancer cell line) [Vigneswaran 2006]; commercial preparation (inhibitory effects by phytocystatins against commercial human legumain analyzed) [Martinez 2007]; corona (inflamed areas in advanced human coronary atherosclerotic plaques) [Clerin 2008]; HUVEC cell (human umbilical vascular endothelial cells (HUVECs) tested in migration/proliferation and invasion assays) [Clerin 2008]; macrophage (M-CSF differentiated primary macrophages, in vitro expression, also detected in the culture media) [Clerin 2008]; monocyte (fluorimetric assay measuring legumain protease activity applied) [Clerin 2008]; monocyte (RAW264.7 monocyte lysate utilized for monitoring endogenous legumain by designed activity-based probes, lysates from 816 B cells used for detection assay of endogenous legumain) [Sexton 2007]; commercial preparation (recombinant legumain) [Stern 2009]; HEK-293 cell [Stern 2009]; PC-3 cell [Stern 2009]; melanoma cell line [Briggs 2010]; liver cancer cell (LGMN expression is increased in hepatocellular carcinoma cells relative to normal hepatocytes in the same specimens) [Andrade 2011]; SK-HEP-1 cell [Andrade 2011]; kidney [Smith 2012]; liver [Smith 2012]; placenta [Smith 2012]; spleen [Smith 2012]; testis [Smith 2012]; macrophage [Solberg 2015]; monocyte [Solberg 2015]; THP-1 cell [Solberg 2015]; breast cancer cell (legumain is overexpressed in the majority of human solid tumours, including breast cancer, colorectal cancer, ovarian cancer, prostate cancer and gastric cancer) [Dall 2016]; colorectal cancer cell (legumain is overexpressed in the majority of human solid tumours, including breast cancer, colorectal cancer, ovarian cancer, prostate cancer and gastric cancer) [Dall 2016]; gastric cancer cell (legumain is overexpressed in the majority of human solid tumours, including breast cancer, colorectal cancer, ovarian cancer, prostate cancer and gastric cancer) [Dall 2016]
Source tissue in Homo sapiens: ovary cancer cell (legumain is overexpressed in the majority of human solid tumours, including breast cancer, colorectal cancer, ovarian cancer, prostate cancer and gastric cancer) [Dall 2016]; prostate gland cancer cell (legumain is overexpressed in the majority of human solid tumours, including breast cancer, colorectal cancer, ovarian cancer, prostate cancer and gastric cancer) [Dall 2016]
Post-translational modification in Homo sapiens: proteolytic modification (the 56 kDa proform is cleavaed to the active 46 kDa and 36 kDa forms) [Chen 2001]; proteolytic modification (autolytic activation upon exposure to acidic pH) [Loak 2003]; proteolytic modification (autocatalytic activation by cleavage of aspartic acid residues, overview) [Halfon 1998]; glycoprotein (4 potential N-glycosylation sites at Asn91, ASn167, Asn263, and Asn272) [Chen 1997]; glycoprotein [Chen 2004a]; proteolytic modification (autoactivation/maturation by cleavage at Asn323) [Chen 2004a]; proteolytic modification (legumain is synthesized as a zymogen und undergoes pH-dependent autoproteolytic activation. All but one of the autocatalytic cleavage events occur in trans, with only the release of the C-terminal propeptide being relevant to enzymatic activity. Legumain matures to the fully active form (super-activation) only when incubated at pH 4.0) [Dall 2012]; glycoprotein (the enzyme harbours 4 N-glycosylation sites resulting in a molecular weight of about 56000 Da of the fully glycosylated proenzyme) [Dall 2016]; proteolytic modification (human prolegumain starts with a signal peptide (Met1-Ala17) that is released during trafficking, followed by a short 8 amino acid N-terminal propeptide (Val18-Asp25), the cysteine protease domain (Gly26-Asn323) and a C-terminal prodomain (Asp324-Tyr433)) [Dall 2016]; proteolytic modification (the optimum pH for the autocatalytic activation of recombinant legumain is very acidic at a pH value of 3) [Zhao 2018]
Variants in Homo sapiens: C52A (reduced autocatalytic activity, no activity against other substrates) [Halfon 1998]; H150A (reduced autocatalytic activity, no activity against other substrates) [Halfon 1998]; H47A (reduced autocatalytic activity, no activity against other substrates) [Halfon 1998]; C189S (dead mutant: in contrast to the wild-type protein, no evidence for the additional C-terminal cleavage after Asp303/309 is found) [Dall 2012]; D303E/D309E (double mutant in which the pH 4-dependent cleavage site is disrupted) [Dall 2012]; DELTA18-25 (N-terminal truncation variant lacking the N-terminal propeptide [DELTA-(Val18-Asp25)] is created. The activity of this variant resembles that of the wild-type protein and it is inactive in the unprocessed form (Gly26-Tyr433) at pH 7.0 or pH 5.5. Like the wild-type protein, the truncation variant undergoes correct maturation at pH 5.5 to the Gly26-Asn323 form, confirming correct folding of the protein) [Dall 2012]; D147G (the mutant shows reduced proteolytic activity) [Dall 2015]; D147S (the mutant shows reduced proteolytic activity) [Dall 2015]
Subunits in Homo sapiens: x * 48000, autocatalytically processed enzyme, SDS-PAGE [Halfon 1998]; x * 46000, recombinant enzyme from Escherichia coli, SDS-PAGE, x * 50000, native wild-type and recombinant enzyme from 293 cells, SDS-PAGE [Choi 1999]; x * 49000, proenzyme, x * 31000, mature, deglycosylated enzyme [Chen 2004a]; x * 46000-47000, active enzyme form, SDS-PAGE [Smith 2012]; x * 56000, pro-enzyme form, SDS-PAGE [Smith 2012]
Molecular weight in Homo sapiens: 48000 Da (x * 48000, autocatalytically processed enzyme, SDS-PAGE) [Halfon 1998]; 46000 Da (x * 46000, recombinant enzyme from Escherichia coli, SDS-PAGE, x * 50000, native wild-type and recombinant enzyme from 293 cells, SDS-PAGE) [Choi 1999]; 50000 Da (x * 46000, recombinant enzyme from Escherichia coli, SDS-PAGE, x * 50000, native wild-type and recombinant enzyme from 293 cells, SDS-PAGE) [Choi 1999]; 31000 Da (x * 49000, proenzyme, x * 31000, mature, deglycosylated enzyme) [Chen 2004a]; 49000 Da (x * 49000, proenzyme, x * 31000, mature, deglycosylated enzyme) [Chen 2004a]; 36000 Da (mature, active form, determined by SDS-PAGE and Westen blot analysis) [Stern 2009]; 46000 Da (non-mature, active form, determined by SDS-PAGE and Westen blot analysis) [Stern 2009]; 56000 Da (inactive proform, determined by SDS-PAGE and Westen blot analysis) [Stern 2009]; 56000 Da (x * 56000, pro-enzyme form, SDS-PAGE) [Smith 2012]
pH optimum in Homo sapiens: 5.8 (assay at) [Chen 2001, Vigneswaran 2006]; 6.1 (recombinant enzyme, dependent on buffer system) [Halfon 1998]; 5.5 (assay at) [Mathieu 2002]; 5.8 [Chen 2004a]; 6.5 (recombinant legumain cleaves carbobenzyloxy-Ala-Ala-Asn-amido-4-methyl coumarin more potently at pH 6.5 than at pH 5.0) [Stern 2009]; legumain activity is pH-dependent and substrate-dependent [Dall 2012]; 4 (Legumain activity shows a pH optimum of 4.0 towards substrates with Asp at the P1 position) [Dall 2012]; 4 (superactivation of prolegumain requires its incubation at pH 4.0) [Dall 2012]; 5.5 (Legumain activity shows a pH optimum of 5.5 towards substrates with Asn at the P1 position: maximum activity towards substrate benzoyl-L-Arg-4-nitroanilide is observed at pH 5.5) [Dall 2012]
pH range in Homo sapiens: 5.5-7 (at neutral pH, full-length legumain remains stable with no indication of proteolytic processing. Shifting the pH to 5.5 the C-terminal propeptide Asp324-Tyr433 is cleaved within 20 h at 37°C) [Dall 2012]
Temperature optimum in Homo sapiens: 30 °C (assay at) [Chen 2001]; 25 °C (assay at) [Loak 2003, Halfon 1998, Mathieu 2002, Vigneswaran 2006]; 37 °C (assay at) [Clerin 2008, Dall 2012]
pH stability in Homo sapiens: 7 (no enzymatic activity at pH 7.0, legumain undergoes denaturation at these basic conditions) [Stern 2009]; 4-5.5 (the thermal stability of active legumain is highest in the pH interval 4.0-5.5, with a melting temperature Tm of 60°C. At pH values higher than 6.0 the melting temperature Tm decreased to below 30°C) [Dall 2012]; 6 (the isolated enzyme becomes irreversibly denatured at pH values above 6.0) [Dall 2015]
Crystal structure in Homo sapiens: super-activated legumain is crystallized in complex with the legumain-specific inhibitor Ala-Ala-Asn-chloromethylketone to resolution of 2.47 A [Dall 2012]
Cloning in Homo sapiens: stable overexpression in HEK 293 cells and in C13 cells [Chen 2001]; overexpression in CHO cells [Loak 2003]; overexpression in murine cell line COP5 as a C-terminally IgG-fusion protein [Halfon 1998]; DNA sequence determination and analysis [Chen 1997]; DNA sequence determination and analysis, expression as His-tagged enzyme in Escherichia coli BL21, stable expression in 293 cells and secretion to the medium [Choi 1999]; gene PRSC1, DNA and amino acid sequence determination and analysis, localization on chromosome 14q32.1, expression in insect cells [Chen 2004a]; embryonic kidney cells are stably transfected with human legumain to achieve overexpression in vitro, HEK-Leg cells expressed both active and inactive legumain and secreted it to the medium [Stern 2009]; His-tagged fusion protein stably transfected in LEXSY P10 host strain [Dall 2012]; expressed in HEK-293 cells [Smith 2012]; Pichia pastoris expression system can produce highly active recombinant legumain protein allowing it to be used for high-throughput screening applications [Zhao 2018]
Purification in Homo sapiens: recombinant enzyme [Chen 2001]; recombinant IgG-fusion protein from cell line COP5 [Halfon 1998]; recombinant His-tagged enzyme from Escherichia coli [Choi 1999]; using NiNTA chromatography [Dall 2012]
Application in Homo sapiens: medicine (studies on a functional role of legumain in atherogenesis) [Clerin 2008]; drug development (enzyme serves as a promising candidate for prodrug tumor therapy) [Stern 2009]
Names used in Homo sapiens: lysosomal cysteine proteinase [Chen 2001]; AEP [Loak 2003, Martinez 2007, Clerin 2008, Sexton 2007, Dall 2015, Smith 2012]; asparagine endopeptidase [Loak 2003, Martinez 2007, Clerin 2008]; Asparaginyl endopeptidase [Loak 2003, Chen 1997, Choi 1999, Mathieu 2002, Murthy 2005, Wolk 2005, Chen 2004a, Sexton 2007, Dall 2015]; belongs to the peptidase family C13 [Chen 1997]; the enzyme belongs to the C13 peptidase family [Chen 2004a, Brindley 2004]; osteoclast inhibitory peptide 2 [Chen 2004a]; cysteine protease 1 [Brindley 2004]; LGMN [Brindley 2004, Andrade 2011, Zhao 2018]; legumain [Stern 2009, Briggs 2010, Dall 2012, Lee 2011, Andrade 2011]; asparaginyl endopeptidase legumain [Andrade 2011]; asparaginyl endopeptidase, [Smith 2012]

References:
[Chen 2001] Chen, J.M.; Fortunato, M.; Stevens, R.A.E.; Barrett, A.J. Activation of progelatinase A by mammalian lugumain, a recently discovered cysteine proteinase (2001), Biol. Chem., 382, 777-783.
[Loak 2003] Loak, K.; Li, D.N.; Manoury, B.; Billson, J.; Morton, F.; Hewitt, E.; Watts, C. Novel cell-permeable acyloxymethylketone inhibitors of asparaginyl endopeptidase (2003), Biol. Chem., 384, 1239-1246.
[Halfon 1998] Halfon, S.; Patel, S.; Vega, F.; Zurawski, S.; Zurawski, G. Autocatalytic activation of human legumain at aspartic acid residues (1998), FEBS Lett., 438, 114-118.
[Chen 1997] Chen, J.M.; Dando, P.M.; Rawlings, N.D.; Brown, M.A.; Young, N.E.; Stevens, R.A.; Hewitt, E.; Watts, C.; Barrett, A.J. Cloning, isolation, and characterization of mammalian legumain, an asparaginyl endopeptidase (1997), J. Biol. Chem., 272, 8090-8098.
[Choi 1999] Choi, S.J.; Reddy, S.V.; Devlin, R.D.; Menaa, C.; Chung, H.; Boyce, B.B.; Roodman, G.D. Identification of human asparaginyl endopeptidase (legumain) as an inhibitor of osteoclast formation and bone resorption (1999), J. Biol. Chem., 274, 27747-27753.
[Mathieu 2002] Mathieu, M.A.; Bogyo, M.; Caffrey, C.R.; Choe, Y.; Lee, J.; Chapman, H.; Sajid, M.; Craik, C.S.; McKerrow, J.H. Substrate specificity of schistosome versus human legumain determined by P1-P3 peptide libraries (2002), Mol. Biochem. Parasitol., 121, 99-105.
[Murthy 2005] Murthy, R.V.; Arbman, G.; Gao, J.; Roodman, G.D.; Sun, X.F. Legumain expression in relation to clinicopathologic and biological variables in colorectal cancer (2005), Clin. Cancer Res., 11, 2293-2299.
[Wolk 2005] Wolk, K.; Gruetz, G.; Witte, K.; Volk, H.D.; Sabat, R. The expression of legumain, an asparaginyl endopeptidase that controls antigen processing, is reduced in endotoxin-tolerant monocytes (2005), Genes Immun., 6, 452-456.
[Chen 2004a] Chen, J.; Dando, P.M.; Barrett, A.J. Mammalian legumain (2004), Handbook of Proteolytic Enzymes (Barrett, A. J. , Rawlings, N. D. , Woessner, J. F. , eds. )Academic Press, 2, 1302-1305.
[Brindley 2004] Brindley, P.J.; Dalton, J.P. Schistosome legumain (2004), Handbook of Proteolytic Enzymes (Barrett, A. J. , Rawlings, N. D. , Woessner, J. F. , eds. )Academic Press, 2, 1305-1310.
[Vigneswaran 2006] Vigneswaran, N.; Wu, J.; Nagaraj, N.; James, R.; Zeeuwen, P.; Zacharias, W. Silencing of cystatin M in metastatic oral cancer cell line MDA-686Ln by siRNA increases cysteine proteinases and legumain activities, cell proliferation and in vitro invasion (2006), Life Sci., 78, 898-907.
[Martinez 2007] Martinez, M.; Diaz-Mendoza, M.; Carrillo, L.; Diaz, I. Carboxy terminal extended phytocystatins are bifunctional inhibitors of papain and legumain cysteine proteinases (2007), FEBS Lett., 581, 2914-2918.
[Clerin 2008] Clerin, V.; Shih, H.H.; Deng, N.; Hebert, G.; Resmini, C.; Shields, K.M.; Feldman, J.L.; Winkler, A.; Albert, L.; Maganti, V.; Wong, A.; Paulsen, J.E.; Keith, J.C.; Vlasuk, G.P.; Pittman, D.D. Expression of the cysteine protease legumain in vascular lesions and functional implications in atherogenesis (2008), Atherosclerosis, 201, 53-66.
[Sexton 2007] Sexton, K.B.; Witte, M.D.; Blum, G.; Bogyo, M. Design of cell-permeable, fluorescent activity-based probes for the lysosomal cysteine protease asparaginyl endopeptidase (AEP)/legumain (2007), Bioorg. Med. Chem. Lett., 17, 649-653.
[Stern 2009] Stern, L.; Perry, R.; Ofek, P.; Many, A.; Shabat, D.; Satchi-Fainaro, R. A novel antitumor prodrug platform designed to be cleaved by the endoprotease legumain (2009), Bioconjug. Chem., 20, 500-510.
[Briggs 2010] Briggs, J.; Haugen, M.; Johansen, H.; Riker, A.; Abrahamson, M.; Fodstad, Ø.; Mælandsmo, G.; Solberg, R. Cystatin E/M suppresses legumain activity and invasion of human melanoma (2010), BMC Cancer, 10, 17.
[Dall 2012] Dall, E.; Brandstetter, H. Activation of legumain involves proteolytic and conformational events, resulting in a context- and substrate-dependent activity profile (2012), Acta Crystallogr. Sect. F, 68, 24-31.
[Lee 2011] Lee, J.; Bogyo, M. Synthesis and evaluation of aza-peptidyl inhibitors of the lysosomal asparaginyl endopeptidase, legumain (2011), Bioorg. Med. Chem. Lett., 22, 1340-1343.
[Andrade 2011] Andrade, V.; Guerra, M.; Jardim, C.; Melo, F.; Silva, W.; Ortega, J.M.; Robert, M.; Nathanson, M.H.; Leite, F. Nucleoplasmic calcium regulates cell proliferation through legumain (2011), J. Hepatol., 55, 626-635.
[Dall 2015] Dall, E.; Fegg, J.C.; Briza, P.; Brandstetter, H. Structure and mechanism of an aspartimide-dependent peptide ligase in human legumain (2015), Angew. Chem. Int. Ed. Engl., 54, 2917-2921.
[Smith 2012] Smith, R.; Johansen, H.T.; Nilsen, H.; Haugen, M.H.; Pettersen, S.J.; Maelandsmo, G.M.; Abrahamson, M.; Solberg, R. Intra- and extracellular regulation of activity and processing of legumain by cystatin E/M (2012), Biochimie, 94, 2590-2599.
[Solberg 2015] Solberg, R.; Smith, R.; Almloef, M.; Tewolde, E.; Nilsen, H.; Johansen, H.T. Legumain expression, activity and secretion are increased during monocyte-to-macrophage differentiation and inhibited by atorvastatin (2015), Biol. Chem., 396, 71-80.
[Elsaesser 2017] Elsaesser, B.; Zauner, F.B.; Messner, J.; Soh, W.T.; Dall, E.; Brandstetter, H. Distinct roles of catalytic cysteine and histidine in the protease and ligase mechanisms of human legumain as revealed by DFT-based QM/MM simulations (2017), ACS Catal., 7, 5585-5593 .
[Dall 2016] Dall, E.; Brandstetter, H. Structure and function of legumain in health and disease (2016), Biochimie, 122, 126-150 .
[Ness 2015] Ness, K.A.; Eddie, S.L.; Higgins, C.A.; Templeman, A.; DCosta, Z.; Gaddale, K.K.; Bouzzaoui, S.; Jordan, L.; Janssen, D.; Harrison, T.; Burkamp, F.; Young, A.; Burden, R.; Scott, C.J.; Mullan, P.B.; Williams, R. Development of a potent and selective cell penetrant Legumain inhibitor (2015), Bioorg. Med. Chem. Lett., 25, 5642-5645 .
[Ness 2016] Ness, K.A.; Eddie, S.L.; Burton, S.; Harrison, T.; Mullan, P.; Williams, R. Flat SAR of P3-methylsulphonamide based small molecule legumain inhibitors (2016), Bioorg. Med. Chem. Lett., 26, 413-416 .
[Vidmar 2017] Vidmar, R.; Vizovisek, M.; Turk, D.; Turk, B.; Fonovic, M. Protease cleavage site fingerprinting by label-free in-gel degradomics reveals pH-dependent specificity switch of legumain (2017), EMBO J., 36, 2455-2465 .
[Zhao 2018] Zhao, T.; Li, Z.; Guo, Z.; Wang, A.; Liu, Z.; Zhao, Q.; Li, Y.; McKenzie, E.A.; Diao, A. Functional recombinant human Legumain protein expression in Pichia pastoris to enable screening for Legumain small molecule inhibitors (2018), Protein Expr. Purif., 150, 12-16 .